Rex regulon
Renibacterium salmoninarum ATCC 33209, RegPrecise 3

Biological process: Energy metabolism
Effector: NADH
Regulator family: Rex
Regulator locus tag: RSal33209_2713
Regulog: Rex - Micrococcineae
Regulator type: Transcription factor
Regulation mode: repressor
Size: 6 genes in 4 operons
Method: comparative genomics reconstruction; positions are relative to the first gene's start codon

Regulated operons:
- ndh. Site: TCGTGAATATTTTCACAA at -37 (score 6.1). Genes: ndh (RSal33209_0337): NADH dehydrogenase (EC 1.6.99.3).
- whiB. Site: TCGTGAATCTTTTCACAA at -45 (score 5.9). Genes: whiB (RSal33209_1621): WhiB-family transcriptional regulator involved in differentiation and sporulation.
- pdhA-pdhB-pdhC. Site: ATGTGAGTATCGTCACAG at -33 (score 4.7). Genes: pdhA (RSal33209_0546): Pyruvate dehydrogenase E1 component, alpha subunit (EC 1.2.4.1); pdhB (RSal33209_0547): Pyruvate dehydrogenase E1 component, beta subunit (EC 1.2.4.1); pdhC (RSal33209_0548): Pyruvate dehydrogenase E2 (dihydrolipoamide acetyltransferase).
- pckA. Site: ATGTGACCTTAGTCACAG at -174 (score 4.8). Genes: pckA (RSal33209_0029): Phosphoenolpyruvate carboxykinase [GTP] (EC 4.1.1.32).
